Pathway figure: Treg Cell Metabolism and Function in Non-Lymphoid Tissues
Paper: Regulation of Treg Cell Metabolism and Function in Non-Lymphoid Tissues. Kai Yang. Front Immunol. 2022;13:909705. PMC9200993, F2
Candidate Homo sapiens genes, from OCR of the figure and alias matching: HMGCR, CD36, SIRT1, FOXP3, MTOR, TFAM, GCLC, GPX4, IFNA4

Caption: Metabolic signaling in the regulation of Treg homeostasis and function. Extracellular and intracellular metabolites regulate Treg homeostasis and function in various non-lymphoid tissues. Reduced production of ATP activates LKB1 signaling pathway that promotes mitochondrial FAO and OXPHOS and mevalonate pathway producing GGPP, which enhances FOXP3 expression and Treg function. Uncontrolled production of mitochondrial ROS induces Treg apoptosis that facilitates tumor immunoevasion. Increased concentration of cellular NAD+ enhances function of the deacetylase SIRT1 that destabilizes FOXP3 protein and compromises Treg function. Tregs take up microenvironmental LCFAs and SCFAs via different receptors. FABP5 binds to LCFAs and transfers them to mitochondria in Tregs. Inactivation of FABP5 activates cGAS-STING to promote expression of IL-10 and type I interferons and Treg function. SCFAs suppress activity of HDACs and thereby maintain acetylated FOXP3 and enhance Treg stability. Vitamin D3 metabolite 1,25(OH)2VD3-receptor complex binds to VDRE region to enhance Foxp3 gene expression. Distinct amino acids differentially regulate activation of mTOR, which can augment glycolysis to suppress FOXP3 expression via Myc or evoke TFAM function to restrain methylation of CNS2. Activated Tregs elevate uptake of transferrin, which can be converted to reductive iron to facilitate the generation of lipid peroxides. GCLC catalyzes the synthesis of GSH crucial for maintaining cellular redox homeostasis. It functions as a substrate for GPX4 to prevent the accumulation of lipid peroxides in Tregs and subsequent ferroptosis. Ferroptotic Tregs enhance production of pro-inflammatory cytokines such as IL-1β. GGPP, geranylgeranylpyrophosphate; ROS, reactive oxygen species; NAD, nicotinamide adenine dinucleotide; LCFAs, long chain fatty acids; SCFAs, short chain fatty acids; HDAC, histone deacetylase; VDRE, vitamin D response element; CNS2, conserved non-coding sequence 2; GCLC, glutamate cysteine ligase catalytic subunit.
